Transcription factor: BCL6 (BCL6 transcription repressor)
Species: Homo sapiens
Database: CollecTRI
Content: signed transcription factor to target gene interactions collected from curated and text-mined resources

Activated targets (18):
- CCL1 (C-C motif chemokine ligand 1): CytReg; PMID 21801248
- CCL11 (C-C motif chemokine ligand 11): CytReg; PMID 21801248
- CCL13 (C-C motif chemokine ligand 13): CytReg; PMID 21801248
- CCL17 (C-C motif chemokine ligand 17): CytReg; PMID 21801248
- CCL2 (C-C motif chemokine ligand 2): CytReg, ExTRI; PMID 10973278, 12097386, 21106671, 21801248, 23954399
- CCL7 (C-C motif chemokine ligand 7): CytReg; PMID 21106671, 21801248
- CCND1 (cyclin D1): GEREDB; PMID 11914273, 14654791
- CSF1R (colony stimulating factor 1 receptor): GEREDB; PMID 15860730
- CXCL11 (C-X-C motif chemokine ligand 11): CytReg; PMID 21106671
- CXCL14 (C-X-C motif chemokine ligand 14): CytReg; PMID 21106671
- CXCL2 (C-X-C motif chemokine ligand 2): CytReg; PMID 21106671
- CXCR4 (C-X-C motif chemokine receptor 4): ExTRI, NTNU curated; PMID 19631565
- IL18 (interleukin 18): CytReg, ExTRI; PMID 12817026
- IL1A (interleukin 1 alpha): CytReg; PMID 21106671
- IL1B (interleukin 1 beta): CytReg; PMID 21106671
- IL4 (interleukin 4): CytReg, ExTRI; PMID 10490661, 11374866, 12097386, 9110977
- IL9 (interleukin 9): CytReg, ExTRI; PMID 24550509, 24879792
- MYC (MYC proto-oncogene, bHLH transcription factor): TRRUST; PMID 21394099

Repressed targets (32):
- ATR (ATR checkpoint kinase): ExTRI, GEREDB; PMID 17558410, 19405121
- BCL2L1 (BCL2 like 1): TFactS, TRRUST; PMID 11777915
- BCL6 (BCL6 transcription repressor): ExTRI, NTNU curated, TRRUST; PMID 10626250, 11579468, 12165517, 12407182, 12835729, 17125145, 19631565, 20368579, 20605493, 20733034, 22493480, 23160044 and 3 more
- CCL3 (C-C motif chemokine ligand 3): CytReg; PMID 21106671
- CCL4 (C-C motif chemokine ligand 4): CytReg; PMID 21106671
- CCL8 (C-C motif chemokine ligand 8): CytReg; PMID 21801248
- CCNA2 (cyclin A2): ExTRI, GEREDB; PMID 11341761, 11920165
- CCND2 (cyclin D2): ExTRI, GEREDB, NTNU curated, TRRUST; PMID 15509806, 17392284, 18648506, 19337254, 22723377
- CD80 (CD80 molecule): ExTRI, SIGNOR, TRRUST; PMID 12860928
- CDKN1A (cyclin dependent kinase inhibitor 1A): ExTRI, GEREDB, TRRUST; PMID 11579468, 16142238
- CDKN1B (cyclin dependent kinase inhibitor 1B): ExTRI, GEREDB; PMID 10981963, 14737119, 19405121
- CDKN2B (cyclin dependent kinase inhibitor 2B): ExTRI, TRRUST; PMID 22723377
- CHEK1 (checkpoint kinase 1): ExTRI, TRRUST; PMID 18346918
- CSF1 (colony stimulating factor 1): CytReg; PMID 21106671
- CSN2 (casein beta): GEREDB; PMID 12944904
- EREG (epiregulin): ExTRI, NTNU curated; PMID 23074094
- FCER2 (Fc epsilon receptor II): SIGNOR, TRRUST; PMID 11342629
- GATA3 (GATA binding protein 3): ExTRI, GEREDB, NTNU curated; PMID 12594267
- HDAC7 (histone deacetylase 7): TRRUST; PMID 11929873
- IL17A (interleukin 17A): ExTRI, GEREDB; PMID 19631565, 20212093
- IL6 (interleukin 6): CytReg, ExTRI, GEREDB; PMID 12594267, 15507530, 21106671
- IRF4 (interferon regulatory factor 4): TRRUST; PMID 10601358
- LITAF (lipopolysaccharide induced TNF factor): ExTRI, SIGNOR, TRRUST; PMID 23795761
- NFKB1 (nuclear factor kappa B subunit 1): ExTRI, NTNU curated, TRRUST; PMID 15611242, 19487462
- PDCD2 (programmed cell death 2): ExTRI, TRRUST; PMID 11854457, 17468402, 19405121, 20605493
- PRDM1 (PR/SET domain 1): ExTRI, GEREDB, NTNU curated; PMID 12165517, 18256039, 19405121, 20123757, 20483239, 21674482, 22406686
- PTPRO (protein tyrosine phosphatase receptor type O): ExTRI, GEREDB; PMID 19855081
- SOCS2 (suppressor of cytokine signaling 2): ExTRI, GEREDB; PMID 19406940
- STAT3 (signal transducer and activator of transcription 3): ExTRI, NTNU curated, TRRUST; PMID 11120780, 17951530
- SUMO1 (small ubiquitin like modifier 1): SIGNOR, TRRUST; PMID 22723377
- TP53 (tumor protein p53): ExTRI, NTNU curated; PMID 18451163, 23852341
- XBP1 (X-box binding protein 1): TRRUST; PMID 24821775

Targets with no sign in the literature, counted as activated by default (51):
- ABL1 (ABL proto-oncogene 1, non-receptor tyrosine kinase): ExTRI; PMID 19268365
- AKT1 (AKT serine/threonine kinase 1): ExTRI; PMID 19487462, 22422878
- ARID1B (AT-rich interaction domain 1B): ExTRI; PMID 12414651
- BCL2 (BCL2 apoptosis regulator): ExTRI; PMID 19307668, 19549844
- BCR (BCR activator of RhoGEF and GTPase): ExTRI; PMID 19268365
- BMI1 (BMI1 proto-oncogene, polycomb ring finger): IntAct; PMID 27505670
- CASP1 (caspase 1): ExTRI; PMID 20630860
- CCR7 (C-C motif chemokine receptor 7): ExTRI; PMID 19252493
- CD22 (CD22 molecule): ExTRI; PMID 15892171
- CD63 (CD63 molecule): ExTRI; PMID 21270405
- CD79A (CD79a molecule): ExTRI; PMID 15892171
- CDKN2A (cyclin dependent kinase inhibitor 2A): ExTRI; PMID 15567177
- CXCR5 (C-X-C motif chemokine receptor 5): ExTRI; PMID 19631565, 22406686, 22491065, 24489092
- GH1 (growth hormone 1): ExTRI; PMID 19406940
- GHRHR (growth hormone releasing hormone receptor): ExTRI; PMID 17404575
- GLI1 (GLI family zinc finger 1): IntAct; PMID 25490446
- GZMB (granzyme B): ExTRI; PMID 17125145
- HES5 (hes family bHLH transcription factor 5): ExTRI; PMID 23160044
- HSD17B1 (hydroxysteroid 17-beta dehydrogenase 1): ExTRI; PMID 22530049
- IFNA1 (interferon alpha 1): ExTRI; PMID 24489092
- IFNG (interferon gamma): CytReg, ExTRI, GEREDB; PMID 12097386, 19631565, 21518797, 22585398
- IGF1 (insulin like growth factor 1): ExTRI; PMID 19406940
- IGHE (immunoglobulin heavy constant epsilon): ExTRI; PMID 10490661, 15659391
- IL10 (interleukin 10): ExTRI; PMID 23980208
- IL2 (interleukin 2): ExTRI; PMID 24550509
- IL21 (interleukin 21): ExTRI; PMID 24550509
- IL5 (interleukin 5): CytReg, ExTRI, GOA, NTNU curated; PMID 12097386
- IRF8 (interferon regulatory factor 8): ExTRI; PMID 23166356
- MAML1 (mastermind like transcriptional coactivator 1): ExTRI; PMID 20230751
- MAPK1 (mitogen-activated protein kinase 1): ExTRI; PMID 19268365
- MIR21 (microRNA 21): ExTRI; PMID 23416424
- MME (membrane metalloendopeptidase): ExTRI; PMID 15892171
- MS4A1 (membrane spanning 4-domains A1): ExTRI; PMID 15892171
- NOS2 (nitric oxide synthase 2): ExTRI; PMID 21190961
- PCGF1 (polycomb group ring finger 1): ExTRI; PMID 17296600
- PFDN4 (prefoldin subunit 4): ExTRI; PMID 12414651
- PLA2G2A (phospholipase A2 group IIA): ExTRI; PMID 17908795
- RBBP7 (RB binding protein 7, chromatin remodeling factor): ExTRI; PMID 12414651
- RGS4 (regulator of G protein signaling 4): ExTRI, GEREDB; PMID 20630860
- SIRT1 (sirtuin 1): ExTRI; PMID 12402037, 23160044
- SLC22A6 (solute carrier family 22 member 6): ExTRI; PMID 22530049
- SLC22A8 (solute carrier family 22 member 8): ExTRI; PMID 22530049
- SNCA (synuclein alpha): ExTRI; PMID 19631565
- SPI1 (Spi-1 proto-oncogene): ExTRI; PMID 15892171
- SPIB (Spi-B transcription factor): ExTRI; PMID 19553523
- SRSF3 (serine and arginine rich splicing factor 3): ExTRI; PMID 11579468
- STAT5A (signal transducer and activator of transcription 5A): ExTRI; PMID 22723377
- STAT6 (signal transducer and activator of transcription 6): ExTRI; PMID 10490661
- TBX21 (T-box transcription factor 21): ExTRI; PMID 19631565
- TH (tyrosine hydroxylase): ExTRI; PMID 19631565
- TNFRSF11A (TNF receptor superfamily member 11a): ExTRI; PMID 22893614
